Organism: Staphylococcus aureus (strain JH1)

Sub-pathway: biotin from 7,8-diaminononanoate
Step 2 of 2: Biotin synthase, gene bioB (SaurJH1_2499), UniProt A6U4F5, EC 2.8.1.6
  (4R,5S)-dethiobiotin + (sulfur carrier)-SH + 2 reduced [2Fe-2S]-[ferredoxin] + 2 S-adenosyl-L-methionine = (sulfur carrier)-H + biotin + 2 5'-deoxyadenosine + 2 L-methionine + 2 oxidized [2Fe-2S]-[ferredoxin] [RHEA:22060]
  Cofactors: [4Fe-4S] cluster, [2Fe-2S] cluster
  Function: Catalyzes the conversion of dethiobiotin (DTB) to biotin by the insertion of a sulfur atom into dethiobiotin via a radical-based mechanism.
  Evidence for the pathway: by sequence model

Pathway: biotin biosynthesis (cofactor biosynthesis) in Staphylococcus aureus (strain JH1).
